Organism: Synechocystis sp. (strain ATCC 27184 / PCC 6803 / Kazusa)

Member: 2-carboxy-1,4-naphthoquinone phytyltransferase, gene menA (slr1518), UniProt P73962, EC 2.5.1.130
  2-carboxy-1,4-naphthoquinone + phytyl diphosphate + H(+) = demethylphylloquinone + CO2 + diphosphate [RHEA:47740] PMID:10722690
  Location: Cell inner membrane; Multi-pass membrane protein
  Evidence for the pathway: experimental (PMID:10722690)
Member: o-succinylbenzoate synthase, gene menC (sll0409), UniProt Q55117, EC 4.2.1.113
  (1R,6R)-6-hydroxy-2-succinyl-cyclohexa-2,4-diene-1-carboxylate = 2-succinylbenzoate + H2O [RHEA:10196]
  Cofactors: a divalent metal cation
  Evidence for the pathway: by sequence model
Member: 2-succinyl-5-enolpyruvyl-6-hydroxy-3-cyclohexene-1-carboxylate synthase, gene menD (sll0603), UniProt Q55725, EC 2.2.1.9
  isochorismate + 2-oxoglutarate + H(+) = 5-enolpyruvoyl-6-hydroxy-2-succinyl-cyclohex-3-ene-1-carboxylate + CO2 [RHEA:25593]
  Cofactors: Mg(2+), Mn(2+), thiamine diphosphate
  Evidence for the pathway: by sequence model
Member: 2-phytyl-1,4-naphtoquinone methyltransferase, gene menG (sll1653), UniProt P72818, EC 2.1.1.329
  demethylphylloquinol + S-adenosyl-L-methionine = phylloquinol + S-adenosyl-L-homocysteine + H(+) [RHEA:40551]
  Location: Lipid droplet
  Function: Methyltransferase required for the conversion of 2-phytyl-1,4-beta-naphthoquinol to phylloquinol.
  Evidence for the pathway: by sequence model
Member: Demethylphylloquinone reductase NdbB, gene ndbB (slr1743), UniProt P73735, EC 1.6.5.12
  demethylphylloquinone + NADPH + H(+) = demethylphylloquinol + NADP(+) [RHEA:47744] PMID:26023160
  Cofactors: FAD
  Regulation: Inhibited by dicumarol.
  Location: Lipid droplet
  Function: Bifunctional oxidoreductase probably ables to act both on prenyl naphthoquinones and on prenyl benzoquinones (PubMed:26023160). Catalyzes the penultimate step in the biosynthesis of vitamin K1 (PubMed:26023160).
  Evidence for the pathway: experimental (PMID:26023160)
Member: 1,4-dihydroxy-2-naphthoyl-CoA hydrolase, gene slr0204, UniProt Q55777, EC 3.1.2.28
  1,4-dihydroxy-2-naphthoyl-CoA + H2O = 1,4-dihydroxy-2-naphthoate + CoA + H(+) [RHEA:26309] PMID:19321747
  Evidence for the pathway: experimental (PMID:19321747)

Pathway: phylloquinone biosynthesis (cofactor biosynthesis) in Synechocystis sp. (strain ATCC 27184 / PCC 6803 / Kazusa).
